MNXR118842: reaction in the MetaNetX namespace

Reaction: 2'-hydroxy-beta-oxo-L-tyrosine-S-[NovH protein] (MNXM147699) + NADP(+) (MNXM5) + H2O (WATER) = beta-oxo-L-tyrosine-S-[NovH protein] (MNXM148108) + H(+) (MNXM1) + O2 (MNXM735438) + NADPH (MNXM738702)
Mass and charge balanced.
Compounds:
- 2'-hydroxy-beta-oxo-L-tyrosine-S-[NovH protein] (MNXM147699; metacycM:2-OH-beta-keto-Tyr-S-NovH), C23H33N4O12PS*2, charge 0, SMILES [*]N[C@@H](COP(=O)([O-])OCC(C)(C)[C@@H](O)C(=O)NCCC(=O)NCCSC(=O)[C@@H]([NH3+])C(=O)C1=CC=C(O)C=C1O)C([*])=O
- NADP(+) (MNXM5; chebi:58349), C21H25N7O17P3, charge -3, SMILES NC(=O)C1=CC=C[N+]([C@@H]2O[C@H](COP(=O)([O-])OP(=O)([O-])OC[C@H]3O[C@@H](N4C=NC5=C4N=CN=C5N)[C@H](OP(=O)([O-])[O-])[C@@H]3O)[C@@H](O)[C@H]2O)=C1
- H2O (WATER; mnx:WATER), H2O, charge 0, SMILES [H]O[H]
- beta-oxo-L-tyrosine-S-[NovH protein] (MNXM148108; metacycM:Beta-keto-Tyr-S-NovH), C23H33N4O11PS*2, charge 0, SMILES [*]N[C@@H](COP(=O)([O-])OCC(C)(C)[C@@H](O)C(=O)NCCC(=O)NCCSC(=O)[C@@H]([NH3+])C(=O)C1=CC=C(O)C=C1)C([*])=O
- H(+) (MNXM1; mnx:PROTON), H, charge 1, SMILES [H+]
- O2 (MNXM735438; chebi:15379), O2, charge 0, SMILES O=O
- NADPH (MNXM738702; chebi:57783), C21H26N7O17P3, charge -4, SMILES NC(=O)C1=CN([C@@H]2O[C@H](COP(=O)([O-])OP(=O)([O-])OC[C@H]3O[C@@H](N4C=NC5=C4N=CN=C5N)[C@H](OP(=O)([O-])[O-])[C@@H]3O)[C@@H](O)[C@H]2O)C=CC1
EC numbers: 1.14.13

The same reaction in each source database:
- MetaCyc RXN-14665: beta-oxo-L-tyrosine-S-[NovH protein] + dioxygen + NADPH + H+ => 2'-hydroxy-beta-oxo-L-tyrosine-S-[NovH protein] + NADP+ + H2O
- ModelSEED rxn48163: NADPH + O2 + H+ + Beta-keto-Tyr-S-NovH = H2O + NADP + 2-OH-beta-keto-Tyr-S-NovH
